DBF4 (DBF4 homolog (S. cerevisiae))
Signalling relations curated in SPIKE. Organism: Homo sapiens.

Member of: CDC7-ASK (complex); DDK (complex)
Upstream: E2F1 activates (+) DBF4 by transcription regulation. Generated from Curie catalysis cre903 and reaction () [Calzone 2008, PMID 18319725] [Nambiar 2008, PMID 18503552]
Upstream: ATM regulates (effect not stated) DBF4 by phosphorylation [Matsuoka 2007, PMID 17525332]
Upstream: MEN1 inhibits (-) DBF4 by physical interaction [Balogh 2006, PMID 16997566]
Interacts with: LSM8 (Y2H) [PMID 17145710]; ORC2 (IP) [PMID 16189514]; CHEK2 (IP) [PMID 16189514]; CHAF1A (IP) [PMID 16826239]; MCM7 (IP) [PMID 16189514]; MCM2 (IP) [PMID 16189514]; MCM3 (IP) [PMID 16189514]